Thiamine diphosphate biosynthesis in Pyrobaculum islandicum (strain DSM 4184 / JCM 9189 / GEO3)

Class: Cofactor biosynthesis

Member: Thiamine thiazole synthase, gene thi4 (Pisl_1998), UniProt A1RW13, EC 2.4.2.59
  hydrogen sulfide + glycine + NAD(+) = ADP-5-ethyl-4-methylthiazole-2-carboxylate + nicotinamide + 3 H2O + H(+) [RHEA:55704]
  Cofactors: Fe(2+)
  Evidence for the pathway: by sequence model
